Left side:
- malvidin [malvidin(1−)]: CHEBI:144781; formula C17H13O7, charge -1; SMILES COc1cc(-c2[o+]c3cc(O)cc([O-])c3cc2[O-])cc(OC)c1O
- UDP-alpha-D-galactose [UDP-α-D-galactose(2−)]: CHEBI:66914; formula C15H22N2O17P2, charge -2; SMILES O=c1ccn([C@@H]2O[C@H](COP(=O)([O-])OP(=O)([O-])O[C@H]3O[C@H](CO)[C@H](O)[C@H](O)[C@H]3O)[C@@H](O)[C@H]2O)c(=O)[nH]1
Right side:
- malvidin 3-O-beta-D-galactoside [malvidin 3-O-β-D-galactoside betaine]: CHEBI:193100; formula C23H23O12, charge -1; SMILES COc1cc(-c2[o+]c3cc([O-])cc([O-])c3cc2O[C@@H]2O[C@H](CO)[C@H](O)[C@H](O)[C@H]2O)cc(OC)c1O
- UDP [UDP(3−)]: CHEBI:58223; formula C9H11N2O12P2, charge -3; SMILES O=c1ccn([C@@H]2O[C@H](COP(=O)([O-])OP(=O)([O-])[O-])[C@@H](O)[C@H]2O)c(=O)[nH]1
- H(+) [hydron]: CHEBI:15378; formula H, charge 1; SMILES [H+]
Reaction SMILES (left to right): COC1=CC(C2=[O+]C3=C\C(O)=C/C([O-])=C\3C=C2[O-])=CC(OC)=C1O.O=C1C=CN([C@@H]2O[C@H](COP(=O)([O-])OP(=O)([O-])O[C@H]3O[C@H](CO)[C@H](O)[C@H](O)[C@H]3O)[C@@H](O)[C@H]2O)C(=O)N1>>COC1=CC(C2=[O+]C3=C\C([O-])=C/C([O-])=C\3C=C2O[C@@H]2O[C@H](CO)[C@H](O)[C@H](O)[C@H]2O)=CC(OC)=C1O.O=C1C=CN([C@@H]2O[C@H](COP(=O)([O-])OP(=O)([O-])[O-])[C@@H](O)[C@H]2O)C(=O)N1.[H+]
Status: approved, chemically balanced.

Enzymes curated in Swiss-Prot (3 proteins, 3 organisms):
- Oryza sativa subsp. japonica (Rice): UGT88C3, Malvidin galactosylase UGT88C3 (A3BK75; physiological direction left-to-right; experimental; PMID:38475543)
- Rhododendron delavayi (Rhododendron) (Rhododendron arboreum subsp. delavayi): 3GT1, Anthocyanidin 3-O-galactosyltransferase 3GT1 (P0DO58; physiological direction left-to-right; experimental; PMID:35651780)
- Oryza sativa subsp. indica (Rice): UGT88C3, Malvidin galactosylase UGT88C3 (A2YLQ6; physiological direction left-to-right; by similarity)

Literature: PMID:35651780, PMID:38475543

These participants make up RHEA:74131: malvidin + UDP-alpha-D-galactose = malvidin 3-O-beta-D-galactoside + UDP + H(+)
Specific form of: an anthocyanidin + UDP-alpha-D-galactose = an anthocyanidin 3-O-beta-D-galactoside + UDP (RHEA:74115)
